MNXR134597: reaction in the MetaNetX namespace

Reaction: pyridoxine = glycolaldehyde
Not balanced or not checked.
Compounds:
- pyridoxine (MNXM419; chebi:16709), C8H11NO3, charge 0, SMILES CC1=NC=C(CO)C(CO)=C1O
- glycolaldehyde (MNXM734590; chebi:17071), C2H4O2, charge 0, SMILES O=CCO

The same reaction in each source database:
- ModelSEED rxn04072: Glycolaldehyde = Pyridoxol
